Pathway figure: Protein Tyrosine Kinase and other Major Kinases involved in Angiogenic Pathways
Paper: Proteomic characterization of HIV-modulated membrane receptors, kinases and signaling proteins involved in novel angiogenic pathways. Suraiya Rasheed, et al. J Transl Med. 2009;7:75-75. PMC2754444, F7

Caption: Protein Tyrosine Kinase and other Major Kinases involved in Angiogenic Pathways. Pathways were constructed by the direct Interaction Function Bioinformatics Programs of Stratagene Pathway Architect. ALL proteins mapped in this figure have been either upregulated or expressed de novo post-HIV-infection. Proteins were uploaded and function-specific pathways were generated automatically for protein tyrosine kinases expressed in HIV-infected cells. Note that the newly discovered angiogenic pathways involve distinct protein tyrosine kinases and signaling proteins as described in the text. These pathways are independent of VEGFR2-VEGFC interactions as they do not interact with any of the proteins expressed in HIV-infected cells. Full names of all protein abbreviations and accession numbers are listed in Table 1.
